OR4Q3 (olfactory receptor, family 4, subfamily Q, member 3)
Signalling relations curated in SPIKE. Organism: Homo sapiens.

Member of: Olfactory receptors-F4 (family)